# Mid erythroid
Organism: Homo sapiens
Source: CellTypist, cell subtype

Members (4):
- GYPA, KCNH2, PRDX2, TRBV10-2